MAP3K1 Variant Causes Hyperactivation of Wnt4/Beta-Catenin/FOXL2 Signaling Contributing to 46,XY Disorders/Differences of Sex Development
MAP3K1 Variant Causes Hyperactivation of Wnt4/β-Catenin/FOXL2 Signaling Contributing to 46,XY Disorders/Differences of Sex Development. Hong Chen, et al. Front Genet. 2022;13:736988. PMC8927045, F8

The mechanism for 46, XY DSD as caused by the MAP3K1R186G variant. (A) In the wild-type, MAP3K1 tends to be degraded by auto-ubiquitination. (B) In the mutant, MAP3K1R186G enhances its binding to RhoA and stability, causing hyperphosphorylation of p38 and GSK3β, activating the Wnt4/β-catenin/FOXL2 pathway, and in turn resulting in 46, XY DSD.

Automatic matches of the figure's words to Mus musculus gene names (unchecked): ap, Apk, Ctnnb1, Foxl2
